Ubiquinone biosynthesis in Yersinia pseudotuberculosis serotype IB (strain PB1/+)

Class: Cofactor biosynthesis

Member: 4-hydroxybenzoate octaprenyltransferase, gene ubiA (YPTS_0390), UniProt B2K1U4, EC 2.5.1.39
  all-trans-octaprenyl diphosphate + 4-hydroxybenzoate = 4-hydroxy-3-(all-trans-octaprenyl)benzoate + diphosphate [RHEA:27782]
  Cofactors: Mg(2+)
  Location: Cell inner membrane; Multi-pass membrane protein
  Evidence for the pathway: by sequence model
Member: Chorismate pyruvate-lyase, gene ubiC (YPTS_0389), UniProt B2K1U3, EC 4.1.3.40
  chorismate = 4-hydroxybenzoate + pyruvate [RHEA:16505]
  Location: Cytoplasm
  Evidence for the pathway: by sequence model
Member: Ubiquinone/menaquinone biosynthesis C-methyltransferase UbiE, gene ubiE (YPTS_0271), UniProt B2K0Y4, EC 2.1.1.163, 2.1.1.201
  a 2-demethylmenaquinol + S-adenosyl-L-methionine = a menaquinol + S-adenosyl-L-homocysteine + H(+) [RHEA:42640]
  a 2-methoxy-6-(all-trans-polyprenyl)benzene-1,4-diol + S-adenosyl-L-methionine = a 5-methoxy-2-methyl-3-(all-trans-polyprenyl)benzene-1,4-diol + S-adenosyl-L-homocysteine + H(+) [RHEA:28286]
  Evidence for the pathway: by sequence model
Member: Ubiquinone biosynthesis O-methyltransferase, gene ubiG (YPTS_1342), UniProt B2K9A4, EC 2.1.1.222, 2.1.1.64
  a 3-demethylubiquinol + S-adenosyl-L-methionine = a ubiquinol + S-adenosyl-L-homocysteine + H(+) [RHEA:44380]
  a 3-(all-trans-polyprenyl)benzene-1,2-diol + S-adenosyl-L-methionine = a 2-methoxy-6-(all-trans-polyprenyl)phenol + S-adenosyl-L-homocysteine + H(+) [RHEA:31411]
  Function: O-methyltransferase that catalyzes the 2 O-methylation steps in the ubiquinone biosynthetic pathway.
  Evidence for the pathway: by sequence model
Regulator: Probable protein kinase UbiB, gene ubiB (YPTS_0273), UniProt B2K0Y6, EC 2.7.-.-
  Location: Cell inner membrane; Single-pass membrane protein
  Function: Is probably a protein kinase regulator of UbiI activity which is involved in aerobic coenzyme Q (ubiquinone) biosynthesis.
